ADP-L-glycero-beta-D-manno-heptose biosynthesis in Burkholderia pseudomallei (strain 668)

Class: Nucleotide-sugar biosynthesis

Sub-pathway: ADP-L-glycero-beta-D-manno-heptose from D-glycero-beta-D-manno-heptose 7-phosphate
Step 4 of 4: ADP-L-glycero-D-manno-heptose-6-epimerase, gene hldD (BURPS668_2876), UniProt A3NC24, EC 5.1.3.20
  ADP-D-glycero-beta-D-manno-heptose = ADP-L-glycero-beta-D-manno-heptose [RHEA:17577]
  Cofactors: NADP(+)
  Evidence for the pathway: by sequence model
